Ortholog: adenylyl cyclase-associated protein
KEGG ortholog K17261
Symbol: CAP1_2, SRV2

Diseases
Dilated cardiomyopathy (H00294)

Functional classification
KEGG Orthology (KO) > Brite Hierarchies > Protein families: genetic information processing > Membrane trafficking
KEGG Orthology (KO) > Brite Hierarchies > Protein families: signaling and cellular processes > Exosome
Membrane trafficking > Others > Actin-binding proteins > Others
Exosome > Exosomal proteins > Exosomal proteins of haemopoietic cells  (B-cell, T-cell, DC-cell, reticulocyte, and mast cell)

Genes in model organisms
Homo sapiens (human): CAP2, CAP1
Mus musculus (house mouse): Cap1, Cap2
Drosophila melanogaster (fruit fly): capt
Caenorhabditis elegans (nematode): cas-2, cas-1
Saccharomyces cerevisiae (budding yeast): SRV2
Arabidopsis thaliana (thale cress): CAP1
Rattus norvegicus (rat): Cap2, Cap1
Danio rerio (zebrafish): cap1, cap2
Schizosaccharomyces pombe (fission yeast): cap1
Oryza sativa japonica (Japanese rice): 4333945, 4345716

References
Dodatko T et al. Crystal structure of the actin binding domain of the cyclase-associated protein. Biochemistry 43:10628-41 (2004) doi:10.1021/bi049071r
Barrero RA et al. Arabidopsis CAP regulates the actin cytoskeleton necessary for plant cell elongation and division. Plant Cell 14:149-63 (2002) doi:10.1105/tpc.010301
